Reaction catalysed:
- 3,7,11,15-tetramethylhexadecanoate + ATP + CoA = phytanoyl-CoA + AMP + diphosphate
Rhea reactions: 3,7,11,15-tetramethylhexadecanoate + ATP + CoA = phytanoyl-CoA + AMP + diphosphate (RHEA:21380)
Cofactors recorded on its proteins: Mg(2+) (4)

Swiss-Prot proteins (7 in 4 organisms):
- Cavia porcellus (Guinea pig): ACSL1 (Q9JID6)
- Homo sapiens (Human): ACSL1 (P33121), SLC27A2 (O14975)
- Mus musculus (Mouse): Acsl1 (P41216), Slc27a2 (O35488)
- Rattus norvegicus (Rat): Acsl1 (P18163), Slc27a2 (P97524)

This is EC 6.2.1.24, phytanate--CoA ligase.
Class: Ligases (EC 6.-.-.-) > Forming carbon-sulfur bonds (EC 6.2.-.-) > Acid--thiol ligases (EC 6.2.1.-)
Comments:
- Not identical with EC 6.2.1.20.
